Text mining of the figure suggests these Homo sapiens genes: DROSHA, DGCR8, AGO2, PARN
Text mining of the figure suggests these Mus musculus genes: Drosha, Dgcr8, Ago2, Trf, Parn

Caption: Single-stranded RNA loading to AGO-clade Argonaute proteins. (A) mir-451 is an miRNA widely conserved in vertebrates. Its precursor hairpin is generated by Drosha but too short (42 nt) to be cleaved by Dicer. Instead, the hairpin is directly loaded to Ago2 and cleaved on the 3′ arm by the slicer activity of Ago2. The resulting ac-pre-mir-451 (Ago2-cleaved-pre-miRNA: 30 nt) is further resected by the PARN exonuclease to mature as ~22–26 nt miR-451. (B) miRNA loop species loads to AGO. In the miRNA processing pathway, the loop region of pre-miRNA is released as non-structured RNA after processing by Dicer. Processed loops were considered as mere by-products, however, recent studies revealed that select miRNA loops are loaded to Argonaute complexes. Loaded loops are enriched with 5′U species, and their loading occurs independently of the HSP90/HSP70 system, in contrast to mature miRNAs loaded as duplexes. (C) Processing of tRNAs in eukaryotes. tRNAs are transcribed by RNA pol III whose transcription terminates with runs of U. The precursor tRNA contains a 5′ leader and a 3′ trailer, which are cleaved by RNaseP and RNaseZ, respectively. Nucleotidyl transferase adds CCA untemplated trinucleotides and the tRNA matures after further chemical modifications and aminoacylation. In addition to mature tRNA products, a variety of small RNA fragments (tRFs) are produced from tRNAs. After RNaseZ-mediated cleavage, some 3′ trailers containing 5′ Us are released as stable species termed 3′ U tRFs. Mature tRNAs can also produce Dicer-dependent species that are cleaved at the D-loop (5′ tRFs) or at the T-loop (3′ CCA tRFs). Some of 3′U tRFs, 5′ tRFs, and 3′ CCA tRFs are loaded to Argonaute complexes and play gene regulatory roles.
Paper: Argonaute-dependent small RNAs derived from single-stranded, non-structured precursors. Li-Ling Chak, et al. Front Genet. 2014;5:172. PMC4050365, F5
Pathway figure: Single-stranded RNA loading to AGO-clade Argonaute proteins
